iLB1027_lipid: Fatty acid degradation, peroxisome
Organism: Phaeodactylum tricornutum CCAP 1055/1
170 reactions and 13 genes.

1. Carnitine O acetyltransferase  reverse direction  peroxisomal, EC 2.3.1.7
   Acetyl-CoA + L-Carnitine → O Acetylcarnitine + CoA  (peroxisome/glyoxysome)
   Genes: CAT2

2. Carnitine acyltransferase (Octanoyl-CoA)
   L-Carnitine + Octanoyl-CoA (n-C8:0CoA) → CoA + L-octanoylcarnitine  (peroxisome/glyoxysome)
   Genes: CAT2

3. Carnitine acyltransferase (5Z-octenoyl-CoA)
   L-Carnitine + (5Z)-octenoyl-CoA → CoA + (5Z)-octenoyl-l-carnitine  (peroxisome/glyoxysome)
   Genes: CAT2

4. Acyl-CoA dehydrogenase (18:0)
   FAD + Octadecanoyl-coa → FADH2 + Trans-Octadec-2-enoyl-CoA  (mitochondria)
   Genes: PHATRDRAFT_11014 or PHATRDRAFT_25932

5. Enoyl-CoA hydratase (18:1)(2E)
   H2O + Trans-Octadec-2-enoyl-CoA → (S)-3-Hydroxyoctadecanoyl-CoA  (mitochondria)
   Genes: PHATRDRAFT_35240 or PHATRDRAFT_55192

6. 3-hydroxacyl-CoA dehydrogenase (18:0)
   (S)-3-Hydroxyoctadecanoyl-CoA + NAD+ → 3-Oxooctadecanoyl-CoA + H+ + NADH  (mitochondria)
   Genes: PHATRDRAFT_35240 or HAD2 or HAD1

7. Beta-ketoacyl CoA thiolase (18:0)
   3-Oxooctadecanoyl-CoA + CoA → Acetyl-CoA + Palmitoyl-CoA (n-C16:0CoA)  (mitochondria)
   Genes: PHATRDRAFT_28068 or PHATRDRAFT_45947

8. Acyl-CoA dehydrogenase (16:0)
   FAD + Palmitoyl-CoA (n-C16:0CoA) → FADH2 + Trans-Hexadec-2-enoyl-CoA  (mitochondria)
   Genes: PHATRDRAFT_11014 or PHATRDRAFT_25932

9. Enoyl-CoA hydratase (C16:0), EC 4.2.1.17, 4.2.1.74
   H2O + Trans-Hexadec-2-enoyl-CoA → (S)-3-Hydroxyhexadecanoyl-CoA  (mitochondria)
   Genes: PHATRDRAFT_35240 or PHATRDRAFT_55192

10. 3-hydroxyacyl-CoA dehydrogenase (C16:0), EC 1.1.1.35, 1.1.1.211
   (S)-3-Hydroxyhexadecanoyl-CoA + NAD+ → 3-Oxohexadecanoyl-CoA + H+ + NADH  (mitochondria)
   Genes: PHATRDRAFT_35240 or HAD2 or HAD1

11. Acetyl-CoA C-acyltransferase (C16:0), EC 2.3.1.9, 2.3.1.16, 2.3.1.155
   3-Oxohexadecanoyl-CoA + CoA → Acetyl-CoA + Tetradecanoyl-CoA (n-C14:0CoA)  (mitochondria)
   Genes: PHATRDRAFT_28068 or PHATRDRAFT_45947

12. Acyl-CoA dehydrogenase (14:0)
   FAD + Tetradecanoyl-CoA (n-C14:0CoA) → FADH2 + Trans-Tetradec-2-enoyl-CoA  (mitochondria)
   Genes: PHATRDRAFT_11014 or PHATRDRAFT_25932

13. Enoyl-CoA hydratase (C14:0), EC 4.2.1.17, 4.2.1.74
   H2O + Trans-Tetradec-2-enoyl-CoA → (S)-3-Hydroxytetradecanoyl-CoA  (mitochondria)
   Genes: PHATRDRAFT_35240 or PHATRDRAFT_55192

14. 3-hydroxyacyl-CoA dehydrogenase (C14:0), EC 1.1.1.35, 1.1.1.211
   (S)-3-Hydroxytetradecanoyl-CoA + NAD+ → 3-Oxotetradecanoyl-CoA + H+ + NADH  (mitochondria)
   Genes: PHATRDRAFT_35240 or HAD2 or HAD1

15. Acetyl-CoA C-acyltransferase (C14:0), EC 2.3.1.9, 2.3.1.16
   3-Oxotetradecanoyl-CoA + CoA → Acetyl-CoA + Dodecanoyl-CoA (n-C12:0CoA)  (mitochondria)
   Genes: PHATRDRAFT_28068 or PHATRDRAFT_45947

16. Acyl-CoA dehydrogenase (12:0)
   Dodecanoyl-CoA (n-C12:0CoA) + FAD → Trans-Dodec-2-enoyl-CoA + FADH2  (mitochondria)
   Genes: PHATRDRAFT_11014 or PHATRDRAFT_25932

17. Enoyl-CoA hydratase (C12:0), EC 4.2.1.17, 4.2.1.74
   Trans-Dodec-2-enoyl-CoA + H2O → (S)-3-Hydroxydodecanoyl-CoA  (mitochondria)
   Genes: PHATRDRAFT_35240 or PHATRDRAFT_55192

18. 3-hydroxyacyl-CoA dehydrogenase (C12:0), EC 1.1.1.35, 1.1.1.211
   (S)-3-Hydroxydodecanoyl-CoA + NAD+ → 3-Oxododecanoyl-CoA + H+ + NADH  (mitochondria)
   Genes: PHATRDRAFT_35240 or HAD2 or HAD1

19. Acetyl-CoA C-acyltransferase (C12:0), EC 2.3.1.9
   3-Oxododecanoyl-CoA + CoA → Acetyl-CoA + Decanoyl-CoA (n-C10:0CoA)  (mitochondria)
   Genes: PHATRDRAFT_28068 or PHATRDRAFT_45947

20. Acyl-CoA dehydrogenase (10:0)
   Decanoyl-CoA (n-C10:0CoA) + FAD → Trans-Dec-2-enoyl-CoA + FADH2  (mitochondria)
   Genes: PHATRDRAFT_11014 or PHATRDRAFT_25932

21. Enoyl-CoA hydratase (C10:0), EC 4.2.1.17, 4.2.1.74
   Trans-Dec-2-enoyl-CoA + H2O → (S)-3-Hydroxydecanoyl-CoA  (mitochondria)
   Genes: PHATRDRAFT_35240 or PHATRDRAFT_55192

22. 3-hydroxyacyl-CoA dehydrogenase (C10:0), EC 1.1.1.35, 1.1.1.211
   (S)-3-Hydroxydecanoyl-CoA + NAD+ → 3-Oxodecanoyl-CoA + H+ + NADH  (mitochondria)
   Genes: PHATRDRAFT_35240 or HAD2 or HAD1

23. Acetyl-CoA C-acyltransferase (C10:0), EC 2.3.1.9, 2.3.1.16
   3-Oxodecanoyl-CoA + CoA → Acetyl-CoA + Octanoyl-CoA (n-C8:0CoA)  (mitochondria)
   Genes: PHATRDRAFT_28068 or PHATRDRAFT_45947

24. Acyl-CoA dehydrogenase (8:0)
   FAD + Octanoyl-CoA (n-C8:0CoA) → FADH2 + Trans-Oct-2-enoyl-CoA  (mitochondria)
   Genes: PHATRDRAFT_11014 or PHATRDRAFT_25932

25. Enoyl-CoA hydratase (C8:0), EC 4.2.1.17, 4.2.1.74
   H2O + Trans-Oct-2-enoyl-CoA → (S)-3-Hydroxyoctanoyl-CoA  (mitochondria)
   Genes: PHATRDRAFT_35240 or PHATRDRAFT_55192

26. 3-hydroxyacyl-CoA dehydrogenase (C8:0), EC 1.1.1.35, 1.1.1.211
   (S)-3-Hydroxyoctanoyl-CoA + NAD+ → 3-Oxooctanoyl-CoA + H+ + NADH  (mitochondria)
   Genes: PHATRDRAFT_35240 or HAD2 or HAD1

27. Acetyl-CoA C-acyltransferase (C8:0), EC 2.3.1.9
   3-Oxooctanoyl-CoA + CoA → Acetyl-CoA + Hexanoyl-CoA (n-C6:0CoA)  (mitochondria)
   Genes: PHATRDRAFT_28068 or PHATRDRAFT_45947

28. Acyl-CoA dehydrogenase (6:0)
   FAD + Hexanoyl-CoA (n-C6:0CoA) → FADH2 + Trans-Hex-2-enoyl-CoA  (mitochondria)
   Genes: PHATRDRAFT_11014 or PHATRDRAFT_25932

29. Enoyl-CoA hydratase (C6:0), EC 4.2.1.17, 4.2.1.74
   H2O + Trans-Hex-2-enoyl-CoA → (S)-3-Hydroxyhexanoyl-CoA  (mitochondria)
   Genes: PHATRDRAFT_35240 or PHATRDRAFT_55192

30. 3-hydroxyacyl-CoA dehydrogenase (C6:0), EC 1.1.1.35, 1.1.1.211
   (S)-3-Hydroxyhexanoyl-CoA + NAD+ → 3-Oxohexanoyl-CoA + H+ + NADH  (mitochondria)
   Genes: PHATRDRAFT_35240 or HAD2 or HAD1

31. Acetyl-CoA C-acyltransferase (C6:0), EC 2.3.1.9, 2.3.1.16
   3-Oxohexanoyl-CoA + CoA → Acetyl-CoA + Butanoyl-CoA  (mitochondria)
   Genes: PHATRDRAFT_28068 or PHATRDRAFT_45947

32. Acyl-CoA dehydrogenase (18:1(9Z))
   FAD + Octadecenoyl-CoA (n-C18:1CoA) → FADH2 + (2E,9Z)-octadecadienoyl-CoA  (mitochondria)
   Genes: PHATRDRAFT_11014 or PHATRDRAFT_25932

33. Enoyl-CoA hydratase (18:2(2E,9Z))
   H2O + (2E,9Z)-octadecadienoyl-CoA → 3-hydroxy-(9Z)-octadecenoyl-CoA  (mitochondria)
   Genes: PHATRDRAFT_35240 or PHATRDRAFT_55192

34. 3-hydroxacyl-CoA dehydrogenase (18:1 3-hydroxy-(9Z))
   3-hydroxy-(9Z)-octadecenoyl-CoA + NAD+ → 3-oxo-(9Z)-octadecenoyl-CoA + H+ + NADH  (mitochondria)
   Genes: PHATRDRAFT_35240 or HAD2 or HAD1

35. Beta-ketoacyl CoA thiolase (18:1 3-oxo-(9Z))
   3-oxo-(9Z)-octadecenoyl-CoA + CoA → Acetyl-CoA + (7Z)-hexadecenoyl-CoA  (mitochondria)
   Genes: PHATRDRAFT_28068 or PHATRDRAFT_45947

36. Acyl-CoA dehydrogenase (16:1(7Z))
   FAD + (7Z)-hexadecenoyl-CoA → FADH2 + (2E,7Z)-hexadecadienoyl-CoA  (mitochondria)
   Genes: PHATRDRAFT_11014 or PHATRDRAFT_25932

37. Enoyl-CoA hydratase (16:2(2E,7Z))
   H2O + (2E,7Z)-hexadecadienoyl-CoA → 3-hydroxy-(7Z)-hexadecenoyl-CoA  (mitochondria)
   Genes: PHATRDRAFT_35240 or PHATRDRAFT_55192

38. 3-hydroxacyl-CoA dehydrogenase (16:1 3-hydroxy-(7Z))
   3-hydroxy-(7Z)-hexadecenoyl-CoA + NAD+ → 3-oxo-(7Z)-hexadecenoyl-CoA + H+ + NADH  (mitochondria)
   Genes: PHATRDRAFT_35240 or HAD2 or HAD1

39. Beta-ketoacyl CoA thiolase (16:1 3-oxo-(7Z))
   3-oxo-(7Z)-hexadecenoyl-CoA + CoA → Acetyl-CoA + (5Z)-tetradecenoyl-CoA  (mitochondria)
   Genes: PHATRDRAFT_28068 or PHATRDRAFT_45947

40. Acyl-CoA dehydrogenase (14:1(5Z))
   FAD + (5Z)-tetradecenoyl-CoA → FADH2 + (2E,5Z)-tetradecadienoyl-CoA  (mitochondria)
   Genes: PHATRDRAFT_11014 or PHATRDRAFT_25932

41. Enoyl-CoA hydratase (14:2(2E,5Z))
   H2O + (2E,5Z)-tetradecadienoyl-CoA → 3-hydroxy-(5Z)-tetradecenoyl-CoA  (mitochondria)
   Genes: PHATRDRAFT_35240 or PHATRDRAFT_55192

42. 3-hydroxacyl-CoA dehydrogenase (14:1 3-hydroxy-(5Z))
   3-hydroxy-(5Z)-tetradecenoyl-CoA + NAD+ → 3-oxo-(5Z)-tetradecenoyl-CoA + H+ + NADH  (mitochondria)
   Genes: PHATRDRAFT_35240 or HAD2 or HAD1

43. Beta-ketoacyl CoA thiolase (14:1 3-oxo-(5Z))
   3-oxo-(5Z)-tetradecenoyl-CoA + CoA → Acetyl-CoA + 3-dodecenoyl CoA  (mitochondria)
   Genes: PHATRDRAFT_28068 or PHATRDRAFT_45947

44. Dodecenoyl-Coenzyme A delta isomerase
   3-dodecenoyl CoA → Trans-Dodec-2-enoyl-CoA  (mitochondria)
   Genes: PHATRDRAFT_18064

45. Acyl-CoA dehydrogenase (18:2(9Z,12Z))
   FAD + Linoleic coenzyme A → FADH2 + (2E,9Z,12Z)-octadecatrienoyl-CoA  (mitochondria)
   Genes: PHATRDRAFT_11014 or PHATRDRAFT_25932

46. Enoyl-CoA hydratase (18:3(2E,9Z,12Z))
   H2O + (2E,9Z,12Z)-octadecatrienoyl-CoA → 3-hydroxy-(9Z,12Z)-octadecadienoyl-CoA  (mitochondria)
   Genes: PHATRDRAFT_35240 or PHATRDRAFT_55192

47. 3-hydroxacyl-CoA dehydrogenase (18:2 3-hydroxy-(9Z,12Z))
   3-hydroxy-(9Z,12Z)-octadecadienoyl-CoA + NAD+ → 3-oxo-(9Z,12Z)-octadecadienoyl-CoA + H+ + NADH  (mitochondria)
   Genes: PHATRDRAFT_35240 or HAD2 or HAD1

48. Beta-ketoacyl CoA thiolase (18:2 3-oxo-(9Z,12Z))
   3-oxo-(9Z,12Z)-octadecadienoyl-CoA + CoA → Acetyl-CoA + (7Z,10Z)-hexadecadienoyl-CoA  (mitochondria)
   Genes: PHATRDRAFT_28068 or PHATRDRAFT_45947

49. Acyl-CoA dehydrogenase (16:2(7Z,10Z))
   FAD + (7Z,10Z)-hexadecadienoyl-CoA → FADH2 + (2E,7Z,10Z)-hexadecatrienoyl-CoA  (mitochondria)
   Genes: PHATRDRAFT_11014 or PHATRDRAFT_25932

50. Enoyl-CoA hydratase (16:3(2E,7Z,10Z))
   H2O + (2E,7Z,10Z)-hexadecatrienoyl-CoA → 3-hydroxy-(7Z,10Z)-hexadecadienoyl-CoA  (mitochondria)
   Genes: PHATRDRAFT_35240 or PHATRDRAFT_55192

51. 3-hydroxacyl-CoA dehydrogenase (16:2 3-hydroxy-(7Z,10Z))
   3-hydroxy-(7Z,10Z)-hexadecadienoyl-CoA + NAD+ → 3-oxo-(7Z,10Z)-hexadecadienoyl-CoA + H+ + NADH  (mitochondria)
   Genes: PHATRDRAFT_35240 or HAD2 or HAD1

52. Beta-ketoacyl CoA thiolase (16:2 3-oxo-(7Z,10Z))
   3-oxo-(7Z,10Z)-hexadecadienoyl-CoA + CoA → Acetyl-CoA + (5Z,8Z)-tetradecadienoyl-CoA  (mitochondria)
   Genes: PHATRDRAFT_28068 or PHATRDRAFT_45947

53. Acyl-CoA dehydrogenase (14:2(5Z,8Z))
   FAD + (5Z,8Z)-tetradecadienoyl-CoA → FADH2 + (2E,5Z,8Z)-tetradecatrienoyl-CoA  (mitochondria)
   Genes: PHATRDRAFT_11014 or PHATRDRAFT_25932

54. Enoyl-CoA hydratase (14:3(2E,5Z,8Z))
   H2O + (2E,5Z,8Z)-tetradecatrienoyl-CoA → 3-hydroxy-(5Z,8Z)-tetradecadienoyl-CoA  (mitochondria)
   Genes: PHATRDRAFT_35240 or PHATRDRAFT_55192

55. 3-hydroxacyl-CoA dehydrogenase (14:2 3-hydroxy-(5Z,8Z))
   3-hydroxy-(5Z,8Z)-tetradecadienoyl-CoA + NAD+ → 3-oxo-(5Z,8Z)-tetradecadienoyl-CoA + H+ + NADH  (mitochondria)
   Genes: PHATRDRAFT_35240 or HAD2 or HAD1

56. Beta-ketoacyl CoA thiolase (14:2 3-oxo-(5Z,8Z))
   3-oxo-(5Z,8Z)-tetradecadienoyl-CoA + CoA → Acetyl-CoA + (3Z,6Z)-dodecadienoyl-CoA  (mitochondria)
   Genes: PHATRDRAFT_28068 or PHATRDRAFT_45947

57. Delta-3(Z)-Delta-2(E)-enoyl-CoA isomerase (12:2(3Z,6Z))
   (3Z,6Z)-dodecadienoyl-CoA → (2E,6Z)-dodecadienoyl-CoA  (mitochondria)
   Genes: PHATRDRAFT_18064

58. Enoyl-CoA hydratase (12:2(2E,6Z))
   (2E,6Z)-dodecadienoyl-CoA + H2O → 3-hydroxy-(6Z)-dodecenoyl-CoA  (mitochondria)
   Genes: PHATRDRAFT_35240 or PHATRDRAFT_55192

59. 3-hydroxacyl-CoA dehydrogenase (12:1 3-hydroxy-(6Z))
   3-hydroxy-(6Z)-dodecenoyl-CoA + NAD+ → 3-oxo-(6Z)-dodecenoyl-CoA + H+ + NADH  (mitochondria)
   Genes: PHATRDRAFT_35240 or HAD2 or HAD1

60. Beta-ketoacyl CoA thiolase (12:1 3-oxo-(6Z))
   3-oxo-(6Z)-dodecenoyl-CoA + CoA → Acetyl-CoA + (4Z)-decenoyl-CoA  (mitochondria)
   Genes: PHATRDRAFT_28068 or PHATRDRAFT_45947

61. Acyl-CoA dehydrogenase (10:1(4Z))
   (4Z)-decenoyl-CoA + FAD → (2E,4Z)-decadienoyl-CoA + FADH2  (mitochondria)
   Genes: PHATRDRAFT_11014 or PHATRDRAFT_25932

62. 2,4-dienoyl-CoA reductase (NADPH) (10:2(2E,4Z))
   (2E,4Z)-decadienoyl-CoA + H+ + NADPH → (3E)-decenoyl-CoA + NADP+  (mitochondria)
   Genes: PHATRDRAFT_31367

63. Delta-3(Z)-Delta-2(E)-enoyl-CoA isomerase (10:1(3E))
   (3E)-decenoyl-CoA → Trans-Dec-2-enoyl-CoA  (mitochondria)
   Genes: PHATRDRAFT_5527 or PHATRDRAFT_18064

64. Acyl-CoA dehydrogenase (16:1(9Z))
   FAD + Hexadecenoyl-CoA (n-C16:1CoA) → FADH2 + (2E,9Z)-hexadecadienoyl-CoA  (mitochondria)
   Genes: PHATRDRAFT_11014 or PHATRDRAFT_25932

65. Enoyl-CoA hydratase (16:2(2E,9Z))
   H2O + (2E,9Z)-hexadecadienoyl-CoA → 3-hydroxy-(9Z)-hexadecenoyl-CoA  (mitochondria)
   Genes: PHATRDRAFT_35240 or PHATRDRAFT_55192

66. 3-hydroxacyl-CoA dehydrogenase (16:1 3-hydroxy-(9Z))
   3-hydroxy-(9Z)-hexadecenoyl-CoA + NAD+ → 3-oxo-(9Z)-hexadecenoyl-CoA + H+ + NADH  (mitochondria)
   Genes: PHATRDRAFT_35240 or HAD2 or HAD1

67. Beta-ketoacyl CoA thiolase (16:1 3-oxo-(9Z))
   3-oxo-(9Z)-hexadecenoyl-CoA + CoA → Acetyl-CoA + (7Z)-tetradecenoyl-CoA  (mitochondria)
   Genes: PHATRDRAFT_28068 or PHATRDRAFT_45947

68. Acyl-CoA dehydrogenase (14:1(7Z))
   FAD + (7Z)-tetradecenoyl-CoA → FADH2 + (2E,7Z)-tetradecadienoyl-CoA  (mitochondria)
   Genes: PHATRDRAFT_11014 or PHATRDRAFT_25932

69. Enoyl-CoA hydratase (14:2(2E,7Z))
   H2O + (2E,7Z)-tetradecadienoyl-CoA → 3-hydroxy-(7Z)-tetradecenoyl-CoA  (mitochondria)
   Genes: PHATRDRAFT_35240 or PHATRDRAFT_55192

70. 3-hydroxacyl-CoA dehydrogenase (14:1 3-hydroxy-(7Z))
   3-hydroxy-(7Z)-tetradecenoyl-CoA + NAD+ → 3-oxo-(7Z)-tetradecenoyl-CoA + H+ + NADH  (mitochondria)
   Genes: PHATRDRAFT_35240 or HAD2 or HAD1

71. Beta-ketoacyl CoA thiolase (14:1 3-oxo-(7Z))
   3-oxo-(7Z)-tetradecenoyl-CoA + CoA → Acetyl-CoA + (5Z)-dodecenoyl-CoA  (mitochondria)
   Genes: PHATRDRAFT_28068 or PHATRDRAFT_45947

72. Acyl-CoA dehydrogenase (12:1(5Z))
   (5Z)-dodecenoyl-CoA + FAD → (2E,5Z)-dodecadienoyl-CoA + FADH2  (mitochondria)
   Genes: PHATRDRAFT_11014 or PHATRDRAFT_25932

73. Enoyl-CoA hydratase (12:2(2E,5Z))
   (2E,5Z)-dodecadienoyl-CoA + H2O → 3-hydroxy-(5Z)-dodecenoyl-CoA  (mitochondria)
   Genes: PHATRDRAFT_35240 or PHATRDRAFT_55192

74. 3-hydroxacyl-CoA dehydrogenase (12:1 3-hydroxy-(5Z))
   3-hydroxy-(5Z)-dodecenoyl-CoA + NAD+ → 3-oxo-(5Z)-dodecenoyl-CoA + H+ + NADH  (mitochondria)
   Genes: PHATRDRAFT_35240 or HAD2 or HAD1

75. Beta-ketoacyl CoA thiolase (12:1 3-oxo-(5Z))
   3-oxo-(5Z)-dodecenoyl-CoA + CoA → Acetyl-CoA + (3Z)-decenoyl-CoA  (mitochondria)
   Genes: PHATRDRAFT_28068 or PHATRDRAFT_45947

76. Delta-3(Z)-Delta-2(E)-enoyl-CoA isomerase (10:1(3Z))
   (3Z)-decenoyl-CoA → Trans-Dec-2-enoyl-CoA  (mitochondria)
   Genes: PHATRDRAFT_18064

77. Acyl-CoA dehydrogenase (18:3(6Z,9Z,12Z))
   FAD + Gamma-linolenoyl-CoA → (2E,6Z,9Z,12Z)-octadecatetraenoyl-CoA + FADH2  (mitochondria)
   Genes: PHATRDRAFT_11014 or PHATRDRAFT_25932

78. Enoyl-CoA hydratase (18:4(2E,6Z,9Z,12Z))
   (2E,6Z,9Z,12Z)-octadecatetraenoyl-CoA + H2O → 3-hydroxy-(6Z,9Z,12Z)-octadecatrienoyl-CoA  (mitochondria)
   Genes: PHATRDRAFT_35240 or PHATRDRAFT_55192

79. 3-hydroxacyl-CoA dehydrogenase (18:3 3-hydroxy-(6Z,9Z,12Z))
   3-hydroxy-(6Z,9Z,12Z)-octadecatrienoyl-CoA + NAD+ → 3-oxo-(6Z,9Z,12Z)-octadecatrienoyl-CoA + H+ + NADH  (mitochondria)
   Genes: PHATRDRAFT_35240 or HAD2 or HAD1

80. Beta-ketoacyl CoA thiolase (18:3 3-oxo-(6Z,9Z,12Z))
   3-oxo-(6Z,9Z,12Z)-octadecatrienoyl-CoA + CoA → Acetyl-CoA + (4Z,7Z,10Z)-hexadecatrienoyl-CoA  (mitochondria)
   Genes: PHATRDRAFT_28068 or PHATRDRAFT_45947

81. Acyl-CoA dehydrogenase (16:3(4Z,7Z,10Z))
   FAD + (4Z,7Z,10Z)-hexadecatrienoyl-CoA → FADH2 + (2E,4Z,7Z,10Z)-hexadecatetraenoyl-CoA  (mitochondria)
   Genes: PHATRDRAFT_11014 or PHATRDRAFT_25932

82. 2,4-dienoyl-CoA reductase (NADPH) (16:4(2E,4Z,7Z,10Z))
   H+ + (2E,4Z,7Z,10Z)-hexadecatetraenoyl-CoA + NADPH → (3E,7Z,10Z)-hexadecatrienoyl-CoA + NADP+  (mitochondria)
   Genes: PHATRDRAFT_31367

83. Delta-3(Z)-Delta-2(E)-enoyl-CoA isomerase (16:3(3E,7Z,10Z))
   (3E,7Z,10Z)-hexadecatrienoyl-CoA → (2E,7Z,10Z)-hexadecatrienoyl-CoA  (mitochondria)
   Genes: PHATRDRAFT_5527 or PHATRDRAFT_18064

84. Acyl-CoA dehydrogenase (18:3(9Z,12Z,15Z))
   FAD + Alpha-Linolenoyl-CoA → FADH2 + (2E,9Z,12Z,15Z)-octadecatetraenoyl-CoA  (mitochondria)
   Genes: PHATRDRAFT_11014 or PHATRDRAFT_25932

85. Enoyl-CoA hydratase (18:4(2E,9Z,12Z,15Z))
   H2O + (2E,9Z,12Z,15Z)-octadecatetraenoyl-CoA → 3-hydroxy-(9Z,12Z,15Z)-octadecatrienoyl-CoA  (mitochondria)
   Genes: PHATRDRAFT_35240 or PHATRDRAFT_55192

86. 3-hydroxacyl-CoA dehydrogenase (18:3 3-hydroxy-(9Z,12Z,15Z))
   3-hydroxy-(9Z,12Z,15Z)-octadecatrienoyl-CoA + NAD+ → 3-oxo-(9Z,12Z,15Z)-octadecatrienoyl-CoA + H+ + NADH  (mitochondria)
   Genes: PHATRDRAFT_35240 or HAD2 or HAD1

87. Beta-ketoacyl CoA thiolase (18:3 3-oxo-(9Z,12Z,15Z))
   3-oxo-(9Z,12Z,15Z)-octadecatrienoyl-CoA + CoA → Acetyl-CoA + (7Z,10Z,13Z)-hexadecatrienoyl-CoA  (mitochondria)
   Genes: PHATRDRAFT_28068 or PHATRDRAFT_45947

88. Acyl-CoA dehydrogenase (16:3(7Z,10Z,13Z))
   FAD + (7Z,10Z,13Z)-hexadecatrienoyl-CoA → FADH2 + (2E,7Z,10Z,13Z)-hexadecatetraenoyl-CoA  (mitochondria)
   Genes: PHATRDRAFT_11014 or PHATRDRAFT_25932

89. Enoyl-CoA hydratase (16:4(2E,7Z,10Z,13Z))
   H2O + (2E,7Z,10Z,13Z)-hexadecatetraenoyl-CoA → 3-hydroxy-(7Z,10Z,13Z)-hexadecatrienoyl-CoA  (mitochondria)
   Genes: PHATRDRAFT_35240 or PHATRDRAFT_55192

90. 3-hydroxacyl-CoA dehydrogenase (16:3 3-hydroxy-(7Z,10Z,13Z))
   3-hydroxy-(7Z,10Z,13Z)-hexadecatrienoyl-CoA + NAD+ → 3-oxo-(7Z,10Z,13Z)-hexadecatrienoyl-CoA + H+ + NADH  (mitochondria)
   Genes: PHATRDRAFT_35240 or HAD2 or HAD1

91. Beta-ketoacyl CoA thiolase (16:3 3-oxo-(7Z,10Z,13Z))
   3-oxo-(7Z,10Z,13Z)-hexadecatrienoyl-CoA + CoA → Acetyl-CoA + (5Z,8Z,11Z)-tetradecatrienoyl-CoA  (mitochondria)
   Genes: PHATRDRAFT_28068 or PHATRDRAFT_45947

92. Acyl-CoA dehydrogenase (14:3(5Z,8Z,11Z))
   FAD + (5Z,8Z,11Z)-tetradecatrienoyl-CoA → FADH2 + (2E,5Z,8Z,11Z)-tetradecatetraenoyl-CoA  (mitochondria)
   Genes: PHATRDRAFT_11014 or PHATRDRAFT_25932

93. Enoyl-CoA hydratase (14:4(2E,5Z,8Z,11Z))
   H2O + (2E,5Z,8Z,11Z)-tetradecatetraenoyl-CoA → 3-hydroxy-(5Z,8Z,11Z)-tetradecatrienoyl-CoA  (mitochondria)
   Genes: PHATRDRAFT_35240 or PHATRDRAFT_55192

94. 3-hydroxacyl-CoA dehydrogenase (14:3 3-hydroxy-(5Z,8Z,11Z))
   3-hydroxy-(5Z,8Z,11Z)-tetradecatrienoyl-CoA + NAD+ → 3-oxo-(5Z,8Z,11Z)-tetradecatrienoyl-CoA + H+ + NADH  (mitochondria)
   Genes: PHATRDRAFT_35240 or HAD2 or HAD1

95. Beta-ketoacyl CoA thiolase (14:3 3-oxo-(5Z,8Z,11Z))
   3-oxo-(5Z,8Z,11Z)-tetradecatrienoyl-CoA + CoA → Acetyl-CoA + (3Z,6Z,9Z)-dodecatrienoyl-CoA  (mitochondria)
   Genes: PHATRDRAFT_28068 or PHATRDRAFT_45947

96. Delta-3(Z)-Delta-2(E)-enoyl-CoA isomerase (12:3(3Z,6Z,9Z))
   (3Z,6Z,9Z)-dodecatrienoyl-CoA → (2E,6Z,9Z)-dodecatrienoyl-CoA  (mitochondria)
   Genes: PHATRDRAFT_18064

97. Enoyl-CoA hydratase (12:3(2E,6Z,9Z))
   (2E,6Z,9Z)-dodecatrienoyl-CoA + H2O → 3-hydroxy-(6Z,9Z)-dodecadienoyl-CoA  (mitochondria)
   Genes: PHATRDRAFT_35240 or PHATRDRAFT_55192

98. 3-hydroxacyl-CoA dehydrogenase (12:2 3-hydroxy-(6Z,9Z))
   3-hydroxy-(6Z,9Z)-dodecadienoyl-CoA + NAD+ → 3-oxo-(6Z,9Z)-dodecadienoyl-CoA + H+ + NADH  (mitochondria)
   Genes: PHATRDRAFT_35240 or HAD2 or HAD1

99. Beta-ketoacyl CoA thiolase (12:2 3-oxo-(6Z,9Z))
   3-oxo-(6Z,9Z)-dodecadienoyl-CoA + CoA → Acetyl-CoA + (4Z,7Z)-decadienoyl-CoA  (mitochondria)
   Genes: PHATRDRAFT_28068 or PHATRDRAFT_45947

100. Acyl-CoA dehydrogenase (10:2(4Z,7Z))
   (4Z,7Z)-decadienoyl-CoA + FAD → (2E,4Z,7Z)-decatrienoyl-CoA + FADH2  (mitochondria)
   Genes: PHATRDRAFT_11014 or PHATRDRAFT_25932

101. 2,4-dienoyl-CoA reductase (NADPH) (10:3(2E,4Z,7Z))
   (2E,4Z,7Z)-decatrienoyl-CoA + H+ + NADPH → (3E,7Z)-decadienoyl-CoA + NADP+  (mitochondria)
   Genes: PHATRDRAFT_31367

102. Delta-3(Z)-Delta-2(E)-enoyl-CoA isomerase (10:2(3E,7Z))
   (3E,7Z)-decadienoyl-CoA → (2E,7Z)-decadienoyl-CoA  (mitochondria)
   Genes: PHATRDRAFT_5527 or PHATRDRAFT_18064

103. Enoyl-CoA hydratase (10:2(2E,7Z))
   (2E,7Z)-decadienoyl-CoA + H2O → 3-hydroxy-(7Z)-decenoyl-CoA  (mitochondria)
   Genes: PHATRDRAFT_35240 or PHATRDRAFT_55192

104. 3-hydroxacyl-CoA dehydrogenase (10:1 3-hydroxy-(7Z))
   3-hydroxy-(7Z)-decenoyl-CoA + NAD+ → 3-oxo-(7Z)-decenoyl-CoA + H+ + NADH  (mitochondria)
   Genes: PHATRDRAFT_35240 or HAD2 or HAD1

105. Beta-ketoacyl CoA thiolase (10:1 3-oxo-(7Z))
   3-oxo-(7Z)-decenoyl-CoA + CoA → Acetyl-CoA + (5Z)-octenoyl-CoA  (mitochondria)
   Genes: PHATRDRAFT_28068 or PHATRDRAFT_45947

106. Acyl-CoA dehydrogenase (8:1(5Z))
   FAD + (5Z)-octenoyl-CoA → FADH2 + (2E,5Z)-octadienoyl-CoA  (mitochondria)
   Genes: PHATRDRAFT_11014 or PHATRDRAFT_25932

107. Enoyl-CoA hydratase (8:2(2E,5Z))
   H2O + (2E,5Z)-octadienoyl-CoA → 3-hydroxy-(5Z)-octenoyl-CoA  (mitochondria)
   Genes: PHATRDRAFT_35240 or PHATRDRAFT_55192

108. 3-hydroxacyl-CoA dehydrogenase (8:1 3-hydroxy-(5Z))
   3-hydroxy-(5Z)-octenoyl-CoA + NAD+ → 3-oxo-(5Z)-octenoyl-CoA + H+ + NADH  (mitochondria)
   Genes: PHATRDRAFT_35240 or HAD2 or HAD1

109. Beta-ketoacyl CoA thiolase (8:1 3-oxo-(5Z))
   3-oxo-(5Z)-octenoyl-CoA + CoA → Acetyl-CoA + (3Z)-hexenoyl-CoA  (mitochondria)
   Genes: PHATRDRAFT_28068 or PHATRDRAFT_45947

110. Delta-3(Z)-Delta-2(E)-enoyl-CoA isomerase (6:1(3Z))
   (3Z)-hexenoyl-CoA → Trans-Hex-2-enoyl-CoA  (mitochondria)
   Genes: PHATRDRAFT_18064

111. Acyl-CoA dehydrogenase (16:2(9Z,12Z))
   FAD + (9Z,12Z)-hexadecadienyl-CoA → FADH2 + (2E,9Z,12Z)-hexadecatrienoyl-CoA  (mitochondria)
   Genes: PHATRDRAFT_11014 or PHATRDRAFT_25932

112. Enoyl-CoA hydratase (16:3(2E,9Z,12Z))
   H2O + (2E,9Z,12Z)-hexadecatrienoyl-CoA → 3-hydroxy-(9Z,12Z)-hexadecadienoyl-CoA  (mitochondria)
   Genes: PHATRDRAFT_35240 or PHATRDRAFT_55192

113. 3-hydroxacyl-CoA dehydrogenase (16:2 3-hydroxy-(9Z,12Z))
   3-hydroxy-(9Z,12Z)-hexadecadienoyl-CoA + NAD+ → 3-oxo-(9Z,12Z)-hexadecadienoyl-CoA + H+ + NADH  (mitochondria)
   Genes: PHATRDRAFT_35240 or HAD2 or HAD1

114. Beta-ketoacyl CoA thiolase (16:2 3-oxo-(9Z,12Z))
   3-oxo-(9Z,12Z)-hexadecadienoyl-CoA + CoA → Acetyl-CoA + (7Z,10Z)-tetradecadienoyl-CoA  (mitochondria)
   Genes: PHATRDRAFT_28068 or PHATRDRAFT_45947

115. Acyl-CoA dehydrogenase (14:2(7Z,10Z))
   FAD + (7Z,10Z)-tetradecadienoyl-CoA → FADH2 + (2E,7Z,10Z)-tetradecatrienoyl-CoA  (mitochondria)
   Genes: PHATRDRAFT_11014 or PHATRDRAFT_25932

116. Enoyl-CoA hydratase (14:3(2E,7Z,10Z))
   H2O + (2E,7Z,10Z)-tetradecatrienoyl-CoA → 3-hydroxy-(7Z,10Z)-tetradecadienoyl-CoA  (mitochondria)
   Genes: PHATRDRAFT_35240 or PHATRDRAFT_55192

117. 3-hydroxacyl-CoA dehydrogenase (14:2 3-hydroxy-(7Z,10Z))
   3-hydroxy-(7Z,10Z)-tetradecadienoyl-CoA + NAD+ → 3-oxo-(7Z,10Z)-tetradecadienoyl-CoA + H+ + NADH  (mitochondria)
   Genes: PHATRDRAFT_35240 or HAD2 or HAD1

118. Beta-ketoacyl CoA thiolase (14:2 3-oxo-(7Z,10Z))
   3-oxo-(7Z,10Z)-tetradecadienoyl-CoA + CoA → Acetyl-CoA + (5Z,8Z)-dodecadienoyl-CoA  (mitochondria)
   Genes: PHATRDRAFT_28068 or PHATRDRAFT_45947

119. Acyl-CoA dehydrogenase (12:2(5Z,8Z))
   (5Z,8Z)-dodecadienoyl-CoA + FAD → (2E,5Z,8Z)-dodecatrienoyl-CoA + FADH2  (mitochondria)
   Genes: PHATRDRAFT_11014 or PHATRDRAFT_25932

120. Enoyl-CoA hydratase (12:3(2E,5Z,8Z))
   (2E,5Z,8Z)-dodecatrienoyl-CoA + H2O → 3-hydroxy-(5Z,8Z)-dodecadienoyl-CoA  (mitochondria)
   Genes: PHATRDRAFT_35240 or PHATRDRAFT_55192

121. 3-hydroxacyl-CoA dehydrogenase (12:2 3-hydroxy-(5Z,8Z))
   3-hydroxy-(5Z,8Z)-dodecadienoyl-CoA + NAD+ → 3-oxo-(5Z,8Z)-dodecadienoyl-CoA + H+ + NADH  (mitochondria)
   Genes: PHATRDRAFT_35240 or HAD2 or HAD1

122. Beta-ketoacyl CoA thiolase (12:2 3-oxo-(5Z,8Z))
   3-oxo-(5Z,8Z)-dodecadienoyl-CoA + CoA → Acetyl-CoA + (3Z,6Z)-decadienoyl-CoA  (mitochondria)
   Genes: PHATRDRAFT_28068 or PHATRDRAFT_45947

123. Delta-3(Z)-Delta-2(E)-enoyl-CoA isomerase (10:2(3Z,6Z))
   (3Z,6Z)-decadienoyl-CoA → (2E,6Z)-decadienoyl-CoA  (mitochondria)
   Genes: PHATRDRAFT_18064

124. Enoyl-CoA hydratase (10:2(2E,6Z))
   (2E,6Z)-decadienoyl-CoA + H2O → 3-hydroxy-(6Z)-decenoyl-CoA  (mitochondria)
   Genes: PHATRDRAFT_35240 or PHATRDRAFT_55192

125. 3-hydroxacyl-CoA dehydrogenase (10:1 3-hydroxy-(6Z))
   3-hydroxy-(6Z)-decenoyl-CoA + NAD+ → 3-oxo-(6Z)-decenoyl-CoA + H+ + NADH  (mitochondria)
   Genes: PHATRDRAFT_35240 or HAD2 or HAD1

126. Beta-ketoacyl CoA thiolase (10:1 3-oxo-(6Z))
   3-oxo-(6Z)-decenoyl-CoA + CoA → Acetyl-CoA + (4Z)-octenoyl-CoA  (mitochondria)
   Genes: PHATRDRAFT_28068 or PHATRDRAFT_45947

127. Acyl-CoA dehydrogenase (8:1(4Z))
   FAD + (4Z)-octenoyl-CoA → FADH2 + (2E,4Z)-octadienoyl-CoA  (mitochondria)
   Genes: PHATRDRAFT_11014 or PHATRDRAFT_25932

128. 2,4-dienoyl-CoA reductase (NADPH) (8:2(2E,4Z))
   H+ + NADPH + (2E,4Z)-octadienoyl-CoA → NADP+ + (3E)-octenoyl-CoA  (mitochondria)
   Genes: PHATRDRAFT_31367

129. Delta-3(Z)-Delta-2(E)-enoyl-CoA isomerase (8:1(3E))
   (3E)-octenoyl-CoA → Trans-Oct-2-enoyl-CoA  (mitochondria)
   Genes: PHATRDRAFT_5527 or PHATRDRAFT_18064

130. Long chain acyl-CoA synthetase (20:0)
   Arachidic acid + ATP + CoA → AMP + Arachidyl coenzyme A + Diphosphate  (peroxisome/glyoxysome)
   Genes: ACL1

131. Acyl-CoA dehydrogenase (16:3(6Z,9Z,12Z))
   FAD + (6Z,9Z,12Z)-hexadecatrienoyl-CoA (C16:3) → FADH2 + (2E,6Z,9Z,12Z)-hexadecatetraenoyl-CoA  (mitochondria)
   Genes: PHATRDRAFT_11014 or PHATRDRAFT_25932

132. Enoyl-CoA hydratase (16:4(2E,6Z,9Z,12Z))
   H2O + (2E,6Z,9Z,12Z)-hexadecatetraenoyl-CoA → 3-hydroxy-(6Z,9Z,12Z)-hexadecatrienoyl-CoA  (mitochondria)
   Genes: PHATRDRAFT_35240 or PHATRDRAFT_55192

133. 3-hydroxacyl-CoA dehydrogenase (16:3 3-hydroxy-(6Z,9Z,12Z))
   3-hydroxy-(6Z,9Z,12Z)-hexadecatrienoyl-CoA + NAD+ → 3-oxo-(6Z,9Z,12Z)-hexadecatrienoyl-CoA + H+ + NADH  (mitochondria)
   Genes: PHATRDRAFT_35240 or HAD2 or HAD1

134. Beta-ketoacyl CoA thiolase (16:3 3-oxo-(6Z,9Z,12Z))
   3-oxo-(6Z,9Z,12Z)-hexadecatrienoyl-CoA + CoA → Acetyl-CoA + (4Z,7Z,10Z)-tetradecatrienoyl-CoA  (mitochondria)
   Genes: PHATRDRAFT_28068 or PHATRDRAFT_45947

135. Acyl-CoA dehydrogenase (14:3(4Z,7Z,10Z))
   FAD + (4Z,7Z,10Z)-tetradecatrienoyl-CoA → FADH2 + (2E,4Z,7Z,10Z)-tetradecatetraenoyl-CoA  (mitochondria)
   Genes: PHATRDRAFT_11014 or PHATRDRAFT_25932

136. 2,4-dienoyl-CoA reductase (NADPH) (14:4(2E,4Z,7Z,10Z))
   H+ + NADPH + (2E,4Z,7Z,10Z)-tetradecatetraenoyl-CoA → NADP+ + (3E,7Z,10Z)-tetradecatrienoyl-CoA  (mitochondria)
   Genes: PHATRDRAFT_31367

137. Delta-3(Z)-Delta-2(E)-enoyl-CoA isomerase (14:3(3E,7Z,10Z))
   (3E,7Z,10Z)-tetradecatrienoyl-CoA → (2E,7Z,10Z)-tetradecatrienoyl-CoA  (mitochondria)
   Genes: PHATRDRAFT_5527 or PHATRDRAFT_18064

138. Long chain acyl-CoA synthetase (20:4(5Z,8Z,11Z,14Z))
   Arachidonic acid + ATP + CoA → AMP + C20:4-CoA + Diphosphate  (peroxisome/glyoxysome)
   Genes: ACL1

139. Acyl-CoA dehydrogenase (16:4(6Z,9Z,12Z,15Z))
   FAD + (6Z,9Z,12Z,15Z)-hexadecatetraenoyl-CoA (C16:4) → FADH2 + (2E,6Z,9Z,12Z,15Z)-hexadecapentaenoyl-CoA  (mitochondria)
   Genes: PHATRDRAFT_11014 or PHATRDRAFT_25932

140. Enoyl-CoA hydratase (16:5(2E,6Z,9Z,12Z,15Z))
   H2O + (2E,6Z,9Z,12Z,15Z)-hexadecapentaenoyl-CoA → 3-hydroxy-(6Z,9Z,12Z,15Z)-hexadecatetraenoyl-CoA  (mitochondria)
   Genes: PHATRDRAFT_35240 or PHATRDRAFT_55192

141. 3-hydroxacyl-CoA dehydrogenase (16:4 3-hydroxy-(6Z,9Z,12Z,15Z))
   3-hydroxy-(6Z,9Z,12Z,15Z)-hexadecatetraenoyl-CoA + NAD+ → 3-oxo-(6Z,9Z,12Z,15Z)-hexadecatetraenoyl-CoA + H+ + NADH  (mitochondria)
   Genes: PHATRDRAFT_35240 or HAD2 or HAD1

142. Beta-ketoacyl CoA thiolase (16:4 3-oxo-(6Z,9Z,12Z,15Z))
   3-oxo-(6Z,9Z,12Z,15Z)-hexadecatetraenoyl-CoA + CoA → Acetyl-CoA + (4Z,7Z,10Z,13Z)-tetradecatetraenoyl-CoA  (mitochondria)
   Genes: PHATRDRAFT_28068 or PHATRDRAFT_45947

143. Acyl-CoA dehydrogenase (14:4(4Z,7Z,10Z,13Z))
   FAD + (4Z,7Z,10Z,13Z)-tetradecatetraenoyl-CoA → FADH2 + (2E,4Z,7Z,10Z,13Z)-tetradecapentaenoyl-CoA  (mitochondria)
   Genes: PHATRDRAFT_11014 or PHATRDRAFT_25932

144. 2,4-dienoyl-CoA reductase (NADPH) (14:5(2E,4Z,7Z,10Z,13Z))
   H+ + NADPH + (2E,4Z,7Z,10Z,13Z)-tetradecapentaenoyl-CoA → NADP+ + (3E,7Z,10Z,13Z)-tetradecatetraenoyl-CoA  (mitochondria)
   Genes: PHATRDRAFT_31367

145. Delta-3(Z)-Delta-2(E)-enoyl-CoA isomerase (14:4(3E,7Z,10Z,13Z))
   (3E,7Z,10Z,13Z)-tetradecatetraenoyl-CoA → (2E,7Z,10Z,13Z)-tetradecatetraenoyl-CoA  (mitochondria)
   Genes: PHATRDRAFT_5527 or PHATRDRAFT_18064

146. Enoyl-CoA hydratase (14:4(2E,7Z,10Z,13Z))
   H2O + (2E,7Z,10Z,13Z)-tetradecatetraenoyl-CoA → 3-hydroxy-(7Z,10Z,13Z)-tetradecatrienoyl-CoA  (mitochondria)
   Genes: PHATRDRAFT_35240 or PHATRDRAFT_55192

147. 3-hydroxacyl-CoA dehydrogenase (14:3 3-hydroxy-(7Z,10Z,13Z))
   3-hydroxy-(7Z,10Z,13Z)-tetradecatrienoyl-CoA + NAD+ → 3-oxo-(7Z,10Z,13Z)-tetradecatrienoyl-CoA + H+ + NADH  (mitochondria)
   Genes: PHATRDRAFT_35240 or HAD2 or HAD1

148. Beta-ketoacyl CoA thiolase (14:3 3-oxo-(7Z,10Z,13Z))
   3-oxo-(7Z,10Z,13Z)-tetradecatrienoyl-CoA + CoA → Acetyl-CoA + (5Z,8Z,11Z)-dodecatrienoyl-CoA  (mitochondria)
   Genes: PHATRDRAFT_28068 or PHATRDRAFT_45947

149. Acyl-CoA dehydrogenase (12:3(5Z,8Z,11Z))
   (5Z,8Z,11Z)-dodecatrienoyl-CoA + FAD → (2E,5Z,8Z,11Z)-dodecatetraenoyl-CoA + FADH2  (mitochondria)
   Genes: PHATRDRAFT_11014 or PHATRDRAFT_25932

150. Enoyl-CoA hydratase (12:4(2E,5Z,8Z,11Z))
   (2E,5Z,8Z,11Z)-dodecatetraenoyl-CoA + H2O → 3-hydroxy-(5Z,8Z,11Z)-dodecatrienoyl-CoA  (mitochondria)
   Genes: PHATRDRAFT_35240 or PHATRDRAFT_55192

151. 3-hydroxacyl-CoA dehydrogenase (12:3 3-hydroxy-(5Z,8Z,11Z))
   3-hydroxy-(5Z,8Z,11Z)-dodecatrienoyl-CoA + NAD+ → 3-oxo-(5Z,8Z,11Z)-dodecatrienoyl-CoA + H+ + NADH  (mitochondria)
   Genes: PHATRDRAFT_35240 or HAD2 or HAD1

152. Beta-ketoacyl CoA thiolase (12:3 3-oxo-(5Z,8Z,11Z))
   3-oxo-(5Z,8Z,11Z)-dodecatrienoyl-CoA + CoA → Acetyl-CoA + (3Z,6Z,9Z)-decatrienoyl-CoA  (mitochondria)
   Genes: PHATRDRAFT_28068 or PHATRDRAFT_45947

153. Delta-3(Z)-Delta-2(E)-enoyl-CoA isomerase (10:3(3Z,6Z,9Z))
   (3Z,6Z,9Z)-decatrienoyl-CoA → (2E,6Z,9Z)-decatrienoyl-CoA  (mitochondria)
   Genes: PHATRDRAFT_18064

154. Enoyl-CoA hydratase (10:3(2E,6Z,9Z))
   (2E,6Z,9Z)-decatrienoyl-CoA + H2O → 3-hydroxy-(6Z,9Z)-decadienoyl-CoA  (mitochondria)
   Genes: PHATRDRAFT_35240 or PHATRDRAFT_55192

155. 3-hydroxacyl-CoA dehydrogenase (10:2 3-hydroxy-(6Z,9Z))
   3-hydroxy-(6Z,9Z)-decadienoyl-CoA + NAD+ → 3-oxo-(6Z,9Z)-decadienoyl-CoA + H+ + NADH  (mitochondria)
   Genes: PHATRDRAFT_35240 or HAD2 or HAD1

156. Beta-ketoacyl CoA thiolase (10:2 3-oxo-(6Z,9Z))
   3-oxo-(6Z,9Z)-decadienoyl-CoA + CoA → Acetyl-CoA + (4Z,7Z)-octadienoyl-CoA  (mitochondria)
   Genes: PHATRDRAFT_28068 or PHATRDRAFT_45947

157. Acyl-CoA dehydrogenase (8:2(4Z,7Z))
   FAD + (4Z,7Z)-octadienoyl-CoA → FADH2 + (2E,4Z,7Z)-octatrienoyl-CoA  (mitochondria)
   Genes: PHATRDRAFT_11014 or PHATRDRAFT_25932

158. 2,4-dienoyl-CoA reductase (NADPH) (8:3(2E,4Z,7Z))
   H+ + NADPH + (2E,4Z,7Z)-octatrienoyl-CoA → NADP+ + (3E,7Z)-octadienoyl-CoA  (mitochondria)
   Genes: PHATRDRAFT_31367

159. Delta-3(Z)-Delta-2(E)-enoyl-CoA isomerase (8:2(3E,7Z))
   (3E,7Z)-octadienoyl-CoA → (2E,7Z)-octadienoyl-CoA  (mitochondria)
   Genes: PHATRDRAFT_5527 or PHATRDRAFT_18064

160. Enoyl-CoA hydratase (8:2(2E,7Z))
   H2O + (2E,7Z)-octadienoyl-CoA → 3-hydroxy-(7Z)-octenoyl-CoA  (mitochondria)
   Genes: PHATRDRAFT_35240 or PHATRDRAFT_55192

161. 3-hydroxacyl-CoA dehydrogenase (8:1 3-hydroxy-(7Z))
   3-hydroxy-(7Z)-octenoyl-CoA + NAD+ → 3-oxo-(7Z)-octenoyl-CoA + H+ + NADH  (mitochondria)
   Genes: PHATRDRAFT_35240 or HAD2 or HAD1

162. Beta-ketoacyl CoA thiolase (8:1 3-oxo-(7Z))
   3-oxo-(7Z)-octenoyl-CoA + CoA → Acetyl-CoA + (5Z)-hexenoyl-CoA  (mitochondria)
   Genes: PHATRDRAFT_28068 or PHATRDRAFT_45947

163. Acyl-CoA dehydrogenase (6:1(5Z))
   FAD + (5Z)-hexenoyl-CoA → FADH2 + (2E,5Z)-hexadienoyl-CoA  (mitochondria)
   Genes: PHATRDRAFT_11014 or PHATRDRAFT_25932

164. Enoyl-CoA hydratase (6:2(2E,5Z))
   H2O + (2E,5Z)-hexadienoyl-CoA → 3-hydroxy-(5Z)-hexenoyl-CoA  (mitochondria)
   Genes: PHATRDRAFT_35240 or PHATRDRAFT_55192

165. 3-hydroxacyl-CoA dehydrogenase (6:1 3-hydroxy-(5Z))
   3-hydroxy-(5Z)-hexenoyl-CoA + NAD+ → 3-oxo-(5Z)-hexenoyl-CoA + H+ + NADH  (mitochondria)
   Genes: PHATRDRAFT_35240 or HAD2 or HAD1

166. Beta-ketoacyl CoA thiolase (6:1 3-oxo-(5Z))
   3-oxo-(5Z)-hexenoyl-CoA + CoA → Acetyl-CoA + Vinylacetyl-CoA  (mitochondria)
   Genes: PHATRDRAFT_28068 or PHATRDRAFT_45947

167. Long chain acyl-CoA synthetase (20:5(5Z,8Z,11Z,14Z,17Z))
   ATP + CoA + Timnodonic acid C20:5, n-3 → AMP + Diphosphate + Timnodonyl coenzyme A  (peroxisome/glyoxysome)
   Genes: ACL1

168. Long chain acyl-CoA synthetase (22:0)
   ATP + Docosanoate (C22:0) + CoA → AMP + Docosanoyl-CoA + Diphosphate  (peroxisome/glyoxysome)
   Genes: ACL1

169. Long chain acyl-CoA synthetase (22:6(4Z,7Z,10Z,13Z,16Z,19Z))
   ATP + CoA + Cervonic acid, C22:6 n-3 → AMP + Cervonyl coenzyme A + Diphosphate  (peroxisome/glyoxysome)
   Genes: ACL1

170. Long chain acyl-CoA synthetase (24:0)
   ATP + CoA + Lignoceric acid → AMP + Lignocericyl coenzyme A + Diphosphate  (peroxisome/glyoxysome)
   Genes: ACL1